Inhibition, PPAR alpha leads to Inhibition, Mitochondrial fatty acid beta-oxidation
Key event relationship 511, AOP-Wiki
Upstream event: Inhibition, PPAR alpha
Downstream event: Inhibition, Mitochondrial fatty acid beta-oxidation

Part of:
- NR1I3 (CAR) suppression leading to hepatic steatosis (AOP 58)